Nucleotide Metabolism in Klebsiella pneumoniae subsp. pneumoniae MGH 78578
Subsystem of iYL1228, a genome-scale metabolic model of Klebsiella pneumoniae subsp. pneumoniae MGH 78578. It holds 1 reaction.

1. Thymine transport out via proton antiport (periplasm) (THYMt3pp)
   H+ [periplasm] + Thymine C5H6N2O2 [cytosol] → H+ [cytosol] + Thymine C5H6N2O2 [periplasm]